# Western equine encephalitis
KEGG disease H01534
Category: Viral infectious disease

Western equine encephalitis is an infection of the central nervous system caused by Western equine encephalitis virus (WEEV), an alphavirus in the Togaviridae family of +ssRNA viruses, and transmitted by Culex mosquitoes. WEEV was first isolated in 1930 in California, USA.

Pathogens:
* Western equine encephalitis virus

Parent group:
* Mosquito-borne viral encephalitis

Classification:
* Human diseases in ICD-11 classification > 01 Certain infectious or parasitic diseases > Viral infections of the central nervous system > 1C83  Western equine encephalitis
* Genome-based classification of infectious diseases > Viral infections > Infections caused by +ssRNA viruses
* Infectious diseases by law in Japan [br08406.html]
* Specified pathogens by law in Japan [br08416.html]

Cross-references:
* ICD-11: 1C83
* MeSH: D020241

References:
* Sherman MB and Weaver SC. Structure of the recombinant alphavirus Western equine encephalitis virus revealed by cryoelectron microscopy. J Virol 84:9775-82 (2010) doi:10.1128/JVI.00876-10
* Bergren NA et al. Western equine encephalitis virus: evolutionary analysis of a declining alphavirus based on complete genome sequences. J Virol 88:9260-7 (2014) doi:10.1128/JVI.01463-14
